Ligand: ASGR1
Organism: Homo sapiens
Protein name: Asialoglycoprotein receptor 1

Receptors in cell-cell communication lists:
- LDLR (Low-density lipoprotein receptor): listed by ConnectomeDB2025; PMID 34508778